Reaction: 4-aminobutanoyl-[BtrI ACP] + ATP + L-glutamate = 4-(gamma-L-glutamylamino)butanoyl-[BtrI ACP] + ADP + phosphate
Not balanced or not checked.
Compounds:
- 4-aminobutanoyl-[BtrI ACP] (MNXM1090721; rheaG:13744)
- ATP (MNXM3; chebi:30616), C10H12N5O13P3, charge -4, SMILES NC1=NC=NC2=C1N=CN2[C@@H]1O[C@H](COP(=O)([O-])OP(=O)([O-])OP(=O)([O-])[O-])[C@@H](O)[C@H]1O
- L-glutamate (MNXM741173; chebi:29985), C5H8NO4, charge -1, SMILES [NH3+][C@@H](CCC(=O)[O-])C(=O)[O-]
- 4-(gamma-L-glutamylamino)butanoyl-[BtrI ACP] (MNXM1090722; rheaG:13745)
- ADP (MNXM40333; chebi:456216), C10H12N5O10P2, charge -3, SMILES NC1=NC=NC2=C1N=CN2[C@@H]1O[C@H](COP(=O)([O-])OP(=O)([O-])[O-])[C@@H](O)[C@H]1O
- phosphate (MNXM9; chebi:43474), HO4P, charge -2, SMILES [H]OP(=O)([O-])[O-]

The same reaction in each source database:
- Rhea: 4-aminobutanoyl-[BtrI ACP] + L-glutamate + ATP = 4-(gamma-L-glutamylamino)butanoyl-[BtrI ACP] + ADP + phosphate + H(+)

Names: [butirosin acyl-carrier protein]--L-glutamate ligase
EC numbers: 6.2.1.39 ([butirosin acyl-carrier protein]--L-glutamate ligase)
Source identifiers: Rhea 53952
MetaNetX MNXR170174
